spirodiclofen
organism not stated, Comparative Toxicogenomics Database, MeSH C508135

Spirodiclofen results in decreased expression of:
- CCL2 (PMID 21788198)

Spirodiclofen results in increased expression of:
- CXCL10 (PMID 21788198)

Spirodiclofen affects the expression of:
- SERPINE1 (PMID 21788198)
